Regulon: SAM regulon
Species: Roseiflexus castenholzii DSM 13941
Database: RegPrecise 3
Biological process: Methionine biosynthesis
Effector: S-adenosylmethionine
Regulator family: RF00162
Regulog: SAM - Chloroflexia
Regulator type: RNA regulatory element
Size: 3 genes in 2 operons
Method: comparative genomics reconstruction; positions are relative to the first gene's start codon

Regulated operons:
- metY-metX. Element: ACTCTTATCCAGAGA... at -403 (score 46.7). Genes: metY (Rcas_2040): O-acetylhomoserine sulfhydrylase (EC 2.5.1.49) / O-succinylhomoserine sulfhydrylase (EC 2.5.1.48); metX (Rcas_2039): Homoserine O-acetyltransferase (EC 2.3.1.31).
- metH. Element: GCTCATCCAGAGGAG... at -237 (score 57.3). Genes: metH (Rcas_3878): 5-methyltetrahydrofolate--homocysteine methyltransferase (EC 2.1.1.13).
